MNXR185617: choline kinase

Reaction: dimethylallyl phosphate (MNXM101100) + H(+) (MNXM1) + ADP (MNXM40333) = ATP (MNXM3) + prenol (MNXM737751)
Mass and charge balanced.
Compounds:
- dimethylallyl phosphate (MNXM101100; chebi:88052), C5H9O4P, charge -2, SMILES CC(C)=CCOP(=O)([O-])[O-]
- H(+) (MNXM1; mnx:PROTON), H, charge 1, SMILES [H+]
- ADP (MNXM40333; chebi:456216), C10H12N5O10P2, charge -3, SMILES NC1=NC=NC2=C1N=CN2[C@@H]1O[C@H](COP(=O)([O-])OP(=O)([O-])[O-])[C@@H](O)[C@H]1O
- ATP (MNXM3; chebi:30616), C10H12N5O13P3, charge -4, SMILES NC1=NC=NC2=C1N=CN2[C@@H]1O[C@H](COP(=O)([O-])OP(=O)([O-])OP(=O)([O-])[O-])[C@@H](O)[C@H]1O
- prenol (MNXM737751; chebi:16019), C5H10O, charge 0, SMILES CC(C)=CCO
EC numbers: 2.7.1.-; 2.7.1.32 (choline kinase)

The same reaction in each source database:
- KEGG R12897: Prenol + ATP <=> Dimethylallyl phosphate + ADP
- MetaCyc RXN0-7298: prenol + ATP => prenyl phosphate + ADP + H+
- ModelSEED rxn44243: ATP + Prenol = ADP + H+ + DMAP
